Organism: Homo sapiens

Regulation collected from pathway and interaction resources:
- MMP1 (Interstitial collagenase) acts on [this gene product] [HINT, HPRD, HPRD-phos; PMID 12149192, 9558113]
- MMP3 (Stromelysin-1) acts on [this gene product] [HINT, HPRD, HPRD-phos; PMID 12149192, 9558113]
- MMP8 (Neutrophil collagenase) acts on [this gene product] [HINT, HPRD, HPRD-phos; PMID 12149192, 9558113]
- CCL13 (C-C motif chemokine 13) activates [this gene product] [InnateDB, Wang; PMID 16803905]
- NFE2L2 (Nuclear factor erythroid 2-related factor 2) inhibits [this gene product] [NRF2ome; PMID 16246346]
- Signalling regulators without a cited paper, each activates [this gene product]: ACE2, BMP7, CCL16, CD40, CD40LG, CDK9, CHIA, CRP, CSF1, CSF2, CTF1, CX3CL1, EDN1, ELANE, FADD, FGF2, FOS, FOSL1, FPR1, HGF, ICAM1, IFNG, IL10, IL12B, IL12RB1, IL13, IL15, IL18, IL1A, IL1B, IL2, IL23A, IL23R, IL24, IL32, IL6, JAK2, LIF, LRBA, NAMPT, OLR1, OSM, PON1, PROC, PRTN3, RETN, SAA1, TLR2, TNF, TNFSF11, TNFSF12, TXNRD1, TYK2 [Wang]; JUN [KEGG, Wang]; NFKB1 [KEGG]; NFKB1+RELA [KEGG-MEDICUS]
- Signalling regulators without a cited paper, each inhibits [this gene product]: CAV1, CCL26, ESR2, HMOX1, IL1R2, MAPK3 [Wang]
- NFKB1 complex induces transcription of [this gene product] [CytReg, DoRothEA-A, ExTRI, HTRI, IntAct, NTNU.Curated, TRRUST; PMID 10469356, 10530453, 10614622, 10636866, 10644332, 10744656, 10792620, 10844599, 10858246, 10987310, 11006087, 11512674, 11716760, 11949945, 12039983, 12183528, 12218154, 12488502, 12540607, 12594282, 12647268, 12682245, 14631383, 14684844, 14976218, 15191916, 15223809, 15950427, 16040075, 16166627, 16206198, 16325549, 16705055, 16730843, 16764699, 16818736, 16829531, 16847329, 17390372, 17452470, 17507908, 17537731, 17932106, 17949278, 18226221, 18353872, 18443042, 18795166, 19371341, 19446037, 19738286, 19816747, 20038977, 20200316, 20599797, 20952659, 21106671, 21138578, 21367920, 22082983, 22189654, 22189669, 22723832, 23056550, 23198981, 23547114, 23583295, 24063814, 24337575, 24550391, 24634218, 25108845, 27076634, 8051410, 8617886, 8630731, 8672550, 9042660, 9388261, 9916692]
- NFKB1+NFKB2 complex induces transcription of [this gene product] [CytReg, DoRothEA-A, ExTRI, HTRI, IntAct, NTNU.Curated, TRRUST; PMID 10469356, 10530453, 10614622, 10636866, 10644332, 10744656, 10792620, 10844599, 10858246, 10987310, 11006087, 11512674, 11716760, 11949945, 12039983, 12183528, 12218154, 12488502, 12540607, 12594282, 12647268, 12682245, 14631383, 14684844, 14976218, 15191916, 15223809, 15950427, 16040075, 16166627, 16206198, 16325549, 16705055, 16730843, 16764699, 16818736, 16829531, 16847329, 17390372, 17452470, 17507908, 17537731, 17932106, 17949278, 18226221, 18353872, 18443042, 18795166, 19371341, 19446037, 19738286, 19816747, 20038977, 20200316, 20599797, 20952659, 21106671, 21138578, 21367920, 22082983, 22189654, 22189669, 22723832, 23056550, 23198981, 23547114, 23583295, 24063814, 24337575, 24550391, 24634218, 25108845, 27076634, 8051410, 8617886, 8630731, 8672550, 9042660, 9388261, 9916692]
- NFKB1+REL complex induces transcription of [this gene product] [CytReg, DoRothEA-A, ExTRI, HTRI, IntAct, NTNU.Curated, TRRUST; PMID 10469356, 10530453, 10614622, 10636866, 10644332, 10744656, 10792620, 10844599, 10858246, 10987310, 11006087, 11512674, 11716760, 11949945, 12039983, 12183528, 12218154, 12488502, 12540607, 12594282, 12647268, 12682245, 14631383, 14684844, 14976218, 15191916, 15223809, 15950427, 16040075, 16166627, 16206198, 16325549, 16705055, 16730843, 16764699, 16818736, 16829531, 16847329, 17390372, 17452470, 17507908, 17537731, 17932106, 17949278, 18226221, 18353872, 18443042, 18795166, 19371341, 19446037, 19738286, 19816747, 20038977, 20200316, 20599797, 20952659, 21106671, 21138578, 21367920, 22082983, 22189654, 22189669, 22723832, 23056550, 23198981, 23547114, 23583295, 24063814, 24337575, 24550391, 24634218, 25108845, 27076634, 8051410, 8617886, 8630731, 8672550, 9042660, 9388261, 9916692]
- NFKB1+RELA complex induces transcription of [this gene product] [CytReg, DoRothEA-A, ExTRI, HTRI, IntAct, KEGG-MEDICUS, NTNU.Curated, TRRUST; PMID 10469356, 10530453, 10614622, 10636866, 10644332, 10744656, 10792620, 10844599, 10858246, 10987310, 11006087, 11512674, 11716760, 11949945, 12039983, 12183528, 12218154, 12488502, 12540607, 12594282, 12647268, 12682245, 14631383, 14684844, 14976218, 15191916, 15223809, 15950427, 16040075, 16166627, 16206198, 16325549, 16705055, 16730843, 16764699, 16818736, 16829531, 16847329, 17390372, 17452470, 17507908, 17537731, 17932106, 17949278, 18226221, 18353872, 18443042, 18795166, 19371341, 19446037, 19738286, 19816747, 20038977, 20200316, 20599797, 20952659, 21106671, 21138578, 21367920, 22082983, 22189654, 22189669, 22723832, 23056550, 23198981, 23547114, 23583295, 24063814, 24337575, 24550391, 24634218, 25108845, 27076634, 8051410, 8617886, 8630731, 8672550, 9042660, 9388261, 9916692]
- NFKB1+RELB complex induces transcription of [this gene product] [CytReg, DoRothEA-A, ExTRI, HTRI, IntAct, NTNU.Curated, TRRUST; PMID 10469356, 10530453, 10614622, 10636866, 10644332, 10744656, 10792620, 10844599, 10858246, 10987310, 11006087, 11512674, 11716760, 11949945, 12039983, 12183528, 12218154, 12488502, 12540607, 12594282, 12647268, 12682245, 14631383, 14684844, 14976218, 15191916, 15223809, 15950427, 16040075, 16166627, 16206198, 16325549, 16705055, 16730843, 16764699, 16818736, 16829531, 16847329, 17390372, 17452470, 17507908, 17537731, 17932106, 17949278, 18226221, 18353872, 18443042, 18795166, 19371341, 19446037, 19738286, 19816747, 20038977, 20200316, 20599797, 20952659, 21106671, 21138578, 21367920, 22082983, 22189654, 22189669, 22723832, 23056550, 23198981, 23547114, 23583295, 24063814, 24337575, 24550391, 24634218, 25108845, 27076634, 8051410, 8617886, 8630731, 8672550, 9042660, 9388261, 9916692]
- NFKB2 complex induces transcription of [this gene product] [CytReg, DoRothEA-A, ExTRI, HTRI, IntAct, NTNU.Curated, TRRUST; PMID 10469356, 10530453, 10614622, 10636866, 10644332, 10744656, 10792620, 10844599, 10858246, 10987310, 11006087, 11512674, 11716760, 11949945, 12039983, 12183528, 12218154, 12488502, 12540607, 12594282, 12647268, 12682245, 14631383, 14684844, 14976218, 15191916, 15223809, 15950427, 16040075, 16166627, 16206198, 16325549, 16705055, 16730843, 16764699, 16818736, 16829531, 16847329, 17390372, 17452470, 17507908, 17537731, 17932106, 17949278, 18226221, 18353872, 18443042, 18795166, 19371341, 19446037, 19738286, 19816747, 20038977, 20200316, 20599797, 20952659, 21106671, 21138578, 21367920, 22082983, 22189654, 22189669, 22723832, 23056550, 23198981, 23547114, 23583295, 24063814, 24337575, 24550391, 24634218, 25108845, 27076634, 8051410, 8617886, 8630731, 8672550, 9042660, 9388261, 9916692]
- NFKB2+REL complex induces transcription of [this gene product] [CytReg, DoRothEA-A, ExTRI, HTRI, IntAct, NTNU.Curated, TRRUST; PMID 10469356, 10530453, 10614622, 10636866, 10644332, 10744656, 10792620, 10844599, 10858246, 10987310, 11006087, 11512674, 11716760, 11949945, 12039983, 12183528, 12218154, 12488502, 12540607, 12594282, 12647268, 12682245, 14631383, 14684844, 14976218, 15191916, 15223809, 15950427, 16040075, 16166627, 16206198, 16325549, 16705055, 16730843, 16764699, 16818736, 16829531, 16847329, 17390372, 17452470, 17507908, 17537731, 17932106, 17949278, 18226221, 18353872, 18443042, 18795166, 19371341, 19446037, 19738286, 19816747, 20038977, 20200316, 20599797, 20952659, 21106671, 21138578, 21367920, 22082983, 22189654, 22189669, 22723832, 23056550, 23198981, 23547114, 23583295, 24063814, 24337575, 24550391, 24634218, 25108845, 27076634, 8051410, 8617886, 8630731, 8672550, 9042660, 9388261, 9916692]
- NFKB2+RELA complex induces transcription of [this gene product] [CytReg, DoRothEA-A, ExTRI, HTRI, IntAct, NTNU.Curated, TRRUST; PMID 10469356, 10530453, 10614622, 10636866, 10644332, 10744656, 10792620, 10844599, 10858246, 10987310, 11006087, 11512674, 11716760, 11949945, 12039983, 12183528, 12218154, 12488502, 12540607, 12594282, 12647268, 12682245, 14631383, 14684844, 14976218, 15191916, 15223809, 15950427, 16040075, 16166627, 16206198, 16325549, 16705055, 16730843, 16764699, 16818736, 16829531, 16847329, 17390372, 17452470, 17507908, 17537731, 17932106, 17949278, 18226221, 18353872, 18443042, 18795166, 19371341, 19446037, 19738286, 19816747, 20038977, 20200316, 20599797, 20952659, 21106671, 21138578, 21367920, 22082983, 22189654, 22189669, 22723832, 23056550, 23198981, 23547114, 23583295, 24063814, 24337575, 24550391, 24634218, 25108845, 27076634, 8051410, 8617886, 8630731, 8672550, 9042660, 9388261, 9916692]
- NFKB2+RELB complex induces transcription of [this gene product] [CytReg, DoRothEA-A, ExTRI, HTRI, IntAct, NTNU.Curated, TRRUST; PMID 10469356, 10530453, 10614622, 10636866, 10644332, 10744656, 10792620, 10844599, 10858246, 10987310, 11006087, 11512674, 11716760, 11949945, 12039983, 12183528, 12218154, 12488502, 12540607, 12594282, 12647268, 12682245, 14631383, 14684844, 14976218, 15191916, 15223809, 15950427, 16040075, 16166627, 16206198, 16325549, 16705055, 16730843, 16764699, 16818736, 16829531, 16847329, 17390372, 17452470, 17507908, 17537731, 17932106, 17949278, 18226221, 18353872, 18443042, 18795166, 19371341, 19446037, 19738286, 19816747, 20038977, 20200316, 20599797, 20952659, 21106671, 21138578, 21367920, 22082983, 22189654, 22189669, 22723832, 23056550, 23198981, 23547114, 23583295, 24063814, 24337575, 24550391, 24634218, 25108845, 27076634, 8051410, 8617886, 8630731, 8672550, 9042660, 9388261, 9916692]
- REL complex induces transcription of [this gene product] [CytReg, DoRothEA-A, ExTRI, HTRI, IntAct, NTNU.Curated, TRRUST; PMID 10469356, 10530453, 10614622, 10636866, 10644332, 10744656, 10792620, 10844599, 10858246, 10987310, 11006087, 11512674, 11716760, 11949945, 12039983, 12183528, 12218154, 12488502, 12540607, 12594282, 12647268, 12682245, 14631383, 14684844, 14976218, 15191916, 15223809, 15950427, 16040075, 16166627, 16206198, 16325549, 16705055, 16730843, 16764699, 16818736, 16829531, 16847329, 17390372, 17452470, 17507908, 17537731, 17932106, 17949278, 18226221, 18353872, 18443042, 18795166, 19371341, 19446037, 19738286, 19816747, 20038977, 20200316, 20599797, 20952659, 21106671, 21138578, 21367920, 22082983, 22189654, 22189669, 22723832, 23056550, 23198981, 23547114, 23583295, 24063814, 24337575, 24550391, 24634218, 25108845, 27076634, 8051410, 8617886, 8630731, 8672550, 9042660, 9388261, 9916692]
- RELA complex induces transcription of [this gene product] [CytReg, DoRothEA-A, ExTRI, HTRI, IntAct, NTNU.Curated, TRRUST; PMID 10469356, 10530453, 10614622, 10636866, 10644332, 10744656, 10792620, 10844599, 10858246, 10987310, 11006087, 11512674, 11716760, 11949945, 12039983, 12183528, 12218154, 12488502, 12540607, 12594282, 12647268, 12682245, 14631383, 14684844, 14976218, 15191916, 15223809, 15950427, 16040075, 16166627, 16206198, 16325549, 16705055, 16730843, 16764699, 16818736, 16829531, 16847329, 17390372, 17452470, 17507908, 17537731, 17932106, 17949278, 18226221, 18353872, 18443042, 18795166, 19371341, 19446037, 19738286, 19816747, 20038977, 20200316, 20599797, 20952659, 21106671, 21138578, 21367920, 22082983, 22189654, 22189669, 22723832, 23056550, 23198981, 23547114, 23583295, 24063814, 24337575, 24550391, 24634218, 25108845, 27076634, 8051410, 8617886, 8630731, 8672550, 9042660, 9388261, 9916692]
- RELA+RELB complex induces transcription of [this gene product] [CytReg, DoRothEA-A, ExTRI, HTRI, IntAct, NTNU.Curated, TRRUST; PMID 10469356, 10530453, 10614622, 10636866, 10644332, 10744656, 10792620, 10844599, 10858246, 10987310, 11006087, 11512674, 11716760, 11949945, 12039983, 12183528, 12218154, 12488502, 12540607, 12594282, 12647268, 12682245, 14631383, 14684844, 14976218, 15191916, 15223809, 15950427, 16040075, 16166627, 16206198, 16325549, 16705055, 16730843, 16764699, 16818736, 16829531, 16847329, 17390372, 17452470, 17507908, 17537731, 17932106, 17949278, 18226221, 18353872, 18443042, 18795166, 19371341, 19446037, 19738286, 19816747, 20038977, 20200316, 20599797, 20952659, 21106671, 21138578, 21367920, 22082983, 22189654, 22189669, 22723832, 23056550, 23198981, 23547114, 23583295, 24063814, 24337575, 24550391, 24634218, 25108845, 27076634, 8051410, 8617886, 8630731, 8672550, 9042660, 9388261, 9916692]
- RELB complex induces transcription of [this gene product] [CytReg, DoRothEA-A, ExTRI, HTRI, IntAct, NTNU.Curated, TRRUST; PMID 10469356, 10530453, 10614622, 10636866, 10644332, 10744656, 10792620, 10844599, 10858246, 10987310, 11006087, 11512674, 11716760, 11949945, 12039983, 12183528, 12218154, 12488502, 12540607, 12594282, 12647268, 12682245, 14631383, 14684844, 14976218, 15191916, 15223809, 15950427, 16040075, 16166627, 16206198, 16325549, 16705055, 16730843, 16764699, 16818736, 16829531, 16847329, 17390372, 17452470, 17507908, 17537731, 17932106, 17949278, 18226221, 18353872, 18443042, 18795166, 19371341, 19446037, 19738286, 19816747, 20038977, 20200316, 20599797, 20952659, 21106671, 21138578, 21367920, 22082983, 22189654, 22189669, 22723832, 23056550, 23198981, 23547114, 23583295, 24063814, 24337575, 24550391, 24634218, 25108845, 27076634, 8051410, 8617886, 8630731, 8672550, 9042660, 9388261, 9916692]
- REL+RELA complex induces transcription of [this gene product] [CytReg, DoRothEA-A, ExTRI, HTRI, IntAct, NTNU.Curated, TRRUST; PMID 10469356, 10530453, 10614622, 10636866, 10644332, 10744656, 10792620, 10844599, 10858246, 10987310, 11006087, 11512674, 11716760, 11949945, 12039983, 12183528, 12218154, 12488502, 12540607, 12594282, 12647268, 12682245, 14631383, 14684844, 14976218, 15191916, 15223809, 15950427, 16040075, 16166627, 16206198, 16325549, 16705055, 16730843, 16764699, 16818736, 16829531, 16847329, 17390372, 17452470, 17507908, 17537731, 17932106, 17949278, 18226221, 18353872, 18443042, 18795166, 19371341, 19446037, 19738286, 19816747, 20038977, 20200316, 20599797, 20952659, 21106671, 21138578, 21367920, 22082983, 22189654, 22189669, 22723832, 23056550, 23198981, 23547114, 23583295, 24063814, 24337575, 24550391, 24634218, 25108845, 27076634, 8051410, 8617886, 8630731, 8672550, 9042660, 9388261, 9916692]
- REL+RELB complex induces transcription of [this gene product] [CytReg, DoRothEA-A, ExTRI, HTRI, IntAct, NTNU.Curated, TRRUST; PMID 10469356, 10530453, 10614622, 10636866, 10644332, 10744656, 10792620, 10844599, 10858246, 10987310, 11006087, 11512674, 11716760, 11949945, 12039983, 12183528, 12218154, 12488502, 12540607, 12594282, 12647268, 12682245, 14631383, 14684844, 14976218, 15191916, 15223809, 15950427, 16040075, 16166627, 16206198, 16325549, 16705055, 16730843, 16764699, 16818736, 16829531, 16847329, 17390372, 17452470, 17507908, 17537731, 17932106, 17949278, 18226221, 18353872, 18443042, 18795166, 19371341, 19446037, 19738286, 19816747, 20038977, 20200316, 20599797, 20952659, 21106671, 21138578, 21367920, 22082983, 22189654, 22189669, 22723832, 23056550, 23198981, 23547114, 23583295, 24063814, 24337575, 24550391, 24634218, 25108845, 27076634, 8051410, 8617886, 8630731, 8672550, 9042660, 9388261, 9916692]
- RELA (Transcription factor p65) induces transcription of [this gene product] [CytReg, DoRothEA-A, ExTRI, HTRI, HTRIdb, IntAct, KEGG, NTNU.Curated, ReMap, RegNetwork, TRED, TRRUST, DoRothEA confidence A; PMID 10469356, 10530453, 10614622, 10636866, 10644332, 10744656, 10987310, 11006087, 11716760, 11949945, 12218154, 12488502, 12540607, 12647268, 12682245, 14631383, 14976218, 15223809, 15950427, 16040075, 16166627, 16206198, 16325549, 16730843, 16764699, 16818736, 16829531, 17452470, 17507908, 17537731, 17932106, 18226221, 18353872, 19371341, 19738286, 20038977, 20195282, 20200316, 20952659, 21106671, 21138578, 22189654, 22189669, 22723832, 23198981, 23583295, 24063814, 24260304, 24337575, 24550391, 24634218, 25108845, 27076634, 8617886, 8630731, 9174597, 9388261, 9916692]
- NFKB1 (Nuclear factor NF-kappa-B p105 subunit) induces transcription of [this gene product] [CytReg, DoRothEA-A, ExTRI, HTRI, HTRIdb, KEGG, NFIRegulomeDB, NTNU.Curated, PAZAR, ReMap, RegNetwork, TRED, TRRUST, DoRothEA confidence A; PMID 10469356, 10530453, 10614622, 10636866, 10644332, 10744656, 10987310, 11006087, 11512674, 11716760, 11949945, 12218154, 12488502, 12540607, 12647268, 14631383, 15950427, 16040075, 16206198, 16325549, 16764699, 16818736, 17507908, 20038977, 20200316, 20579762, 22189654, 25108845, 8617886, 8630731, 9388261]
- FOS+JUN complex induces transcription of [this gene product] [CytReg, DoRothEA-A, ExTRI, GEREDB, SIGNOR, TRRUST; PMID 10644332, 10844599, 12183528, 12787135, 14500291, 14752027, 16206198, 17424890, 18024959, 18042260, 18443042, 18795166, 18821707, 19162185, 19299558, 19371341, 20368270, 21367920, 22674286, 23583295, 26554515, 7602115, 8063765, 9174597, 9558097, 21561061]
- FOSB+JUN complex induces transcription of [this gene product] [CytReg, DoRothEA-A, ExTRI, GEREDB, TRRUST; PMID 10644332, 10844599, 12183528, 12787135, 14500291, 14752027, 16206198, 17424890, 18024959, 18042260, 18443042, 18795166, 18821707, 19162185, 19299558, 19371341, 20368270, 21367920, 22674286, 23583295, 26554515, 7602115, 8063765, 9174597, 9558097]
- FOSB+JUNB complex induces transcription of [this gene product] [CytReg, DoRothEA-A, ExTRI, GEREDB, TRRUST; PMID 10644332, 10844599, 12183528, 12787135, 14500291, 14752027, 16206198, 17424890, 18024959, 18042260, 18443042, 18795166, 18821707, 19162185, 19299558, 19371341, 20368270, 21367920, 22674286, 23583295, 26554515, 7602115, 8063765, 9174597, 9558097]
- FOSB+JUND complex induces transcription of [this gene product] [CytReg, DoRothEA-A, ExTRI, GEREDB, TRRUST; PMID 10644332, 10844599, 12183528, 12787135, 14500291, 14752027, 16206198, 17424890, 18024959, 18042260, 18443042, 18795166, 18821707, 19162185, 19299558, 19371341, 20368270, 21367920, 22674286, 23583295, 26554515, 7602115, 8063765, 9174597, 9558097]
- FOSL1+JUN complex induces transcription of [this gene product] [CytReg, DoRothEA-A, ExTRI, GEREDB, TRRUST; PMID 10644332, 10844599, 12183528, 12787135, 14500291, 14752027, 16206198, 17424890, 18024959, 18042260, 18443042, 18795166, 18821707, 19162185, 19299558, 19371341, 20368270, 21367920, 22674286, 23583295, 26554515, 7602115, 8063765, 9174597, 9558097]
- FOSL1+JUNB complex induces transcription of [this gene product] [CytReg, DoRothEA-A, ExTRI, GEREDB, TRRUST; PMID 10644332, 10844599, 12183528, 12787135, 14500291, 14752027, 16206198, 17424890, 18024959, 18042260, 18443042, 18795166, 18821707, 19162185, 19299558, 19371341, 20368270, 21367920, 22674286, 23583295, 26554515, 7602115, 8063765, 9174597, 9558097]
- FOSL1+JUND complex induces transcription of [this gene product] [CytReg, DoRothEA-A, ExTRI, GEREDB, TRRUST; PMID 10644332, 10844599, 12183528, 12787135, 14500291, 14752027, 16206198, 17424890, 18024959, 18042260, 18443042, 18795166, 18821707, 19162185, 19299558, 19371341, 20368270, 21367920, 22674286, 23583295, 26554515, 7602115, 8063765, 9174597, 9558097]
- FOSL2+JUN complex induces transcription of [this gene product] [CytReg, DoRothEA-A, ExTRI, GEREDB, TRRUST; PMID 10644332, 10844599, 12183528, 12787135, 14500291, 14752027, 16206198, 17424890, 18024959, 18042260, 18443042, 18795166, 18821707, 19162185, 19299558, 19371341, 20368270, 21367920, 22674286, 23583295, 26554515, 7602115, 8063765, 9174597, 9558097]
- FOSL2+JUNB complex induces transcription of [this gene product] [CytReg, DoRothEA-A, ExTRI, GEREDB, TRRUST; PMID 10644332, 10844599, 12183528, 12787135, 14500291, 14752027, 16206198, 17424890, 18024959, 18042260, 18443042, 18795166, 18821707, 19162185, 19299558, 19371341, 20368270, 21367920, 22674286, 23583295, 26554515, 7602115, 8063765, 9174597, 9558097]
- FOSL2+JUND complex induces transcription of [this gene product] [CytReg, DoRothEA-A, ExTRI, GEREDB, TRRUST; PMID 10644332, 10844599, 12183528, 12787135, 14500291, 14752027, 16206198, 17424890, 18024959, 18042260, 18443042, 18795166, 18821707, 19162185, 19299558, 19371341, 20368270, 21367920, 22674286, 23583295, 26554515, 7602115, 8063765, 9174597, 9558097]
- FOS+JUNB complex induces transcription of [this gene product] [CytReg, DoRothEA-A, ExTRI, GEREDB, TRRUST; PMID 10644332, 10844599, 12183528, 12787135, 14500291, 14752027, 16206198, 17424890, 18024959, 18042260, 18443042, 18795166, 18821707, 19162185, 19299558, 19371341, 20368270, 21367920, 22674286, 23583295, 26554515, 7602115, 8063765, 9174597, 9558097]
- FOS+JUND complex induces transcription of [this gene product] [CytReg, DoRothEA-A, ExTRI, GEREDB, TRRUST; PMID 10644332, 10844599, 12183528, 12787135, 14500291, 14752027, 16206198, 17424890, 18024959, 18042260, 18443042, 18795166, 18821707, 19162185, 19299558, 19371341, 20368270, 21367920, 22674286, 23583295, 26554515, 7602115, 8063765, 9174597, 9558097]
- JUN complex induces transcription of [this gene product] [CytReg, DoRothEA-A, ExTRI, GEREDB, TRRUST; PMID 10644332, 10844599, 12183528, 12787135, 14500291, 14752027, 16206198, 17424890, 18024959, 18042260, 18443042, 18795166, 18821707, 19162185, 19299558, 19371341, 20368270, 21367920, 22674286, 23583295, 26554515, 7602115, 8063765, 9174597, 9558097]
- JUNB complex induces transcription of [this gene product] [CytReg, DoRothEA-A, ExTRI, GEREDB, TRRUST; PMID 10644332, 10844599, 12183528, 12787135, 14500291, 14752027, 16206198, 17424890, 18024959, 18042260, 18443042, 18795166, 18821707, 19162185, 19299558, 19371341, 20368270, 21367920, 22674286, 23583295, 26554515, 7602115, 8063765, 9174597, 9558097]
- JUNB+JUND complex induces transcription of [this gene product] [CytReg, DoRothEA-A, ExTRI, GEREDB, TRRUST; PMID 10644332, 10844599, 12183528, 12787135, 14500291, 14752027, 16206198, 17424890, 18024959, 18042260, 18443042, 18795166, 18821707, 19162185, 19299558, 19371341, 20368270, 21367920, 22674286, 23583295, 26554515, 7602115, 8063765, 9174597, 9558097]
- JUND complex induces transcription of [this gene product] [CytReg, DoRothEA-A, ExTRI, GEREDB, TRRUST; PMID 10644332, 10844599, 12183528, 12787135, 14500291, 14752027, 16206198, 17424890, 18024959, 18042260, 18443042, 18795166, 18821707, 19162185, 19299558, 19371341, 20368270, 21367920, 22674286, 23583295, 26554515, 7602115, 8063765, 9174597, 9558097]
- JUN+JUNB complex induces transcription of [this gene product] [CytReg, DoRothEA-A, ExTRI, GEREDB, TRRUST; PMID 10644332, 10844599, 12183528, 12787135, 14500291, 14752027, 16206198, 17424890, 18024959, 18042260, 18443042, 18795166, 18821707, 19162185, 19299558, 19371341, 20368270, 21367920, 22674286, 23583295, 26554515, 7602115, 8063765, 9174597, 9558097]
- JUN+JUND complex induces transcription of [this gene product] [CytReg, DoRothEA-A, ExTRI, GEREDB, TRRUST; PMID 10644332, 10844599, 12183528, 12787135, 14500291, 14752027, 16206198, 17424890, 18024959, 18042260, 18443042, 18795166, 18821707, 19162185, 19299558, 19371341, 20368270, 21367920, 22674286, 23583295, 26554515, 7602115, 8063765, 9174597, 9558097]
- SP1 (Transcription factor Sp1) induces transcription of [this gene product] [CytReg, ExTRI, NFIRegulomeDB, PAZAR, RegNetwork, TRED, TRRUST, DoRothEA confidence A; PMID 10636866, 10644332, 10657660, 10792620, 12488502, 12682245, 12787135, 16847329, 17255531, 23349788, 25108845, 8051410, 8630731]
- JUN (Transcription factor Jun) induces transcription of [this gene product] [CytReg, ENCODE-proximal, ExTRI, KEGG, NFIRegulomeDB, RegNetwork, TRED, TRRUST, DoRothEA confidence A; PMID 10918580, 12667961, 14752027, 18024959, 18443042, 19162185, 19299558, 19371341, 22674286, 23583295, 26554515]
- CEBPB (CCAAT/enhancer-binding protein beta) induces transcription of [this gene product] [CytReg, ExTRI, GEREDB, KEGG, NTNU.Curated; PMID 10748205, 12145301, 15710476, 16784777, 17180354, 17390372, 18649942, 19026986, 20019816, 20730378]
- FOS (Protein c-Fos) induces transcription of [this gene product] [CytReg, DoRothEA-A, ExTRI, GEREDB, KEGG, PAZAR, DoRothEA confidence A; PMID 12667961, 14752027, 16206198, 17424890, 18024959, 18443042, 19404962, 7602115, 8063765, 9558097]
- STAT1 (Signal transducer and activator of transcription 1-alpha/beta) induces transcription of [this gene product] [CytReg, DoRothEA-A, ExTRI, HOCOMOCO, ORegAnno, PAZAR, ReMap, RegNetwork, TFactS, TRED, TRRUST, DoRothEA confidence A; PMID 12388243, 12488502, 17167270, 17255531, 19404962, 19915063, 7561042, 9558097]
- REL (Proto-oncogene c-Rel) induces transcription of [this gene product] [CytReg, DoRothEA-A, ExTRI, HTRI, HTRIdb, RegNetwork, TRED, TRRUST, DoRothEA confidence A; PMID 10469356, 10614622, 11716760, 12218154, 16325549, 20038977, 9388261]
- STAT3 (Signal transducer and activator of transcription 3) induces transcription of [this gene product] [CytReg, ExTRI, GEREDB, GOA, HOCOMOCO, NTNU.Curated, RegNetwork, TFactS, TRED, TRRUST, DoRothEA confidence A; PMID 12488502, 17710228, 19404962, 19736311, 19741199, 20493732, 24429361]
- BCL6 (B-cell lymphoma 6 protein) induces transcription of [this gene product] [CytReg, ExTRI; PMID 10973278, 12097386, 21106671, 21801248, 23954399]
- TP53 (Cellular tumor antigen p53) induces transcription of [this gene product] [CytReg, ExTRI; PMID 20406462, 22804246, 23666675]
- ATF3 (Cyclic AMP-dependent transcription factor ATF-3) induces transcription of [this gene product] [CytReg, ExTRI; PMID 24420912, 26554515]
- CEBPD (CCAAT/enhancer-binding protein delta) induces transcription of [this gene product] [CytReg, GEREDB; PMID 12145301, 15829559]
- DDIT3 (DNA damage-inducible transcript 3 protein) induces transcription of [this gene product] [CytReg, ExTRI; PMID 15829559, 18649942]
- DDIT3 (DDIT3 upstream open reading frame protein) induces transcription of [this gene product] [CytReg, ExTRI; PMID 15829559, 18649942]
- EGR1 (Early growth response protein 1) induces transcription of [this gene product] [CytReg, ExTRI; PMID 18281687, 24337575]
- ESR1 (Estrogen receptor) represses transcription of [this gene product] [CytReg, GEREDB; PMID 17932106, 20404154]
- ETS1 (Protein C-ets-1) induces transcription of [this gene product] [CytReg, ExTRI, NTNU.Curated; PMID 20428211, 22869003]
- FLI1 (Friend leukemia integration 1 transcription factor) induces transcription of [this gene product] [CytReg, ExTRI; PMID 23108091, 25108845]
- HIF1A (Hypoxia-inducible factor 1-alpha) induces transcription of [this gene product] [ARACNe-GTEx, CytReg, DoRothEA-A, ExTRI, SIGNOR, TFe, DoRothEA confidence A; PMID 17474992, 27271610]
- IRF1 (Interferon regulatory factor 1) induces transcription of [this gene product] [CytReg, ExTRI; PMID 11888675, 21760952]
- KLF4 (Krueppel-like factor 4) induces transcription of [this gene product] [ExTRI, GOA, NTNU.Curated; PMID 20946687, 22267480]
- NFAT5 (Nuclear factor of activated T-cells 5) activates (majority of sources) or inhibits [this gene product] [CytReg, ExTRI, TRRUST, DoRothEA confidence D; PMID 22619484, 23233732]
- NFIC (Nuclear factor 1 C-type) induces transcription of [this gene product] [CytReg, GEREDB, TRRUST, DoRothEA confidence D; PMID 11164890, 16206198]
- PBX2 (Pre-B-cell leukemia transcription factor 2) induces transcription of [this gene product] [CytReg, ExTRI; PMID 18480829, 21760952]
- SMAD3 (SMAD family member 3) induces transcription of [this gene product] [CytReg, GEREDB, RegNetwork, TRED, DoRothEA confidence D; PMID 14752027, 19406748]
- SPI1 (Transcription factor PU.1) induces transcription of [this gene product] [CytReg, ExTRI, GOA, TRRUST, DoRothEA confidence D; PMID 17255531, 24429361]
- STAT2 (Signal transducer and activator of transcription 2) induces transcription of [this gene product] [CytReg, ExTRI, TRRUST, DoRothEA confidence D; PMID 17167270, 20233899]
- STAT6 (Signal transducer and activator of transcription 6) represses transcription of [this gene product] [CytReg, ExTRI; PMID 21801248, 21980379]
- APEX1 (DNA repair nuclease/redox regulator APEX1) induces transcription of [this gene product] [TRRUST; PMID 17045925]
- ATF2 (Cyclic AMP-dependent transcription factor ATF-2) induces transcription of [this gene product] [CytReg; PMID 18443042]
- ATF4 (Cyclic AMP-dependent transcription factor ATF-4) induces transcription of [this gene product] [CytReg, TRRUST, DoRothEA confidence D; PMID 16931790]
- CEBPA (CCAAT/enhancer-binding protein alpha) induces transcription of [this gene product] [CytReg, GOA, TRRUST, DoRothEA confidence D; PMID 24429361]
- CREB1 (Cyclic AMP-responsive element-binding protein 1) induces transcription of [this gene product] [ExTRI, NTNU.Curated; PMID 19738286]
- CTNNB1 (Catenin beta-1) induces transcription of [this gene product] [TFactS; PMID 16003740]
- DAND5 (DAN domain family member 5) regulates transcription of [this gene product] [PAZAR; PMID 9558097]
- E2F4 (Transcription factor E2F4) regulates transcription of [this gene product] [HTRIdb; PMID 17531812]
- ETV4 (ETS translocation variant 4) induces transcription of [this gene product] [ExTRI, NTNU.Curated; PMID 12471621]
- ETV6 (Transcription factor ETV6) induces transcription of [this gene product] [CytReg; PMID 19299558]
- FOXO1 (Forkhead box protein O1) induces transcription of [this gene product] [CytReg, ExTRI, GEREDB, NTNU.Curated; PMID 19026986]
- HDAC2 (Histone deacetylase 2) regulates transcription of [this gene product] [TRRUST; PMID 22679019]
- IRF3 (Interferon regulatory factor 3) induces transcription of [this gene product] [CytReg, ExTRI, TRRUST, DoRothEA confidence D; PMID 20483755]
- IRF7 (Interferon regulatory factor 7) induces transcription of [this gene product] [CytReg; PMID 20483755]
- JUNB (Transcription factor JunB) induces transcription of [this gene product] [CytReg; PMID 14752027]
- KLF6 (Krueppel-like factor 6) induces transcription of [this gene product] [CytReg, IntAct, DoRothEA confidence D; PMID 24634218]
- MYCN (N-myc proto-oncogene protein) represses transcription of [this gene product] [ExTRI, NTNU.Curated; PMID 17710228]
- NFIA (Nuclear factor 1 A-type) induces transcription of [this gene product] [CytReg; PMID 16206198]
- NFIB (Nuclear factor 1 B-type) induces transcription of [this gene product] [CytReg; PMID 16206198]
- NFIX (Nuclear factor 1 X-type) induces transcription of [this gene product] [CytReg; PMID 16206198]
- NR1D1 (Nuclear receptor subfamily 1 group D member 1) represses transcription of [this gene product] [ExTRI, NTNU.Curated; PMID 24307731]
- NR1H4 (Bile acid receptor) induces transcription of [this gene product] [CytReg; PMID 26474702]
- NR1I2 (Nuclear receptor subfamily 1 group I member 2) represses transcription of [this gene product] [TRRUST, DoRothEA confidence D; PMID 22248096]
- NR3C1 (Glucocorticoid receptor) induces transcription of [this gene product] [CytReg; PMID 27076634]
- PKNOX1 (Homeobox protein PKNOX1) induces transcription of [this gene product] [CytReg; PMID 21760952]
- PRDM1 (PR domain zinc finger protein 1) activates (majority of sources) or inhibits [this gene product] [CytReg, ExTRI, SIGNOR; PMID 19915049]
- PREB (Guanine nucleotide-exchange factor SEC12) induces transcription of [this gene product] [CytReg, ExTRI, NTNU.Curated, TRRUST, DoRothEA confidence D; PMID 19426980]
- SMAD4 (SMAD family member 4) induces transcription of [this gene product] [ExTRI, NTNU.Curated, RegNetwork, TRED, DoRothEA confidence D; PMID 22048127]
- SP3 (Transcription factor Sp3) induces transcription of [this gene product] [CytReg; PMID 10636866]
- TFAP2B (Transcription factor AP-2-beta) induces transcription of [this gene product] [CytReg, ExTRI; PMID 19022887]
- TWIST1 (Twist-related protein 1) induces transcription of [this gene product] [CytReg; PMID 20007935]
- XBP1 (X-box-binding protein 1) induces transcription of [this gene product] [CytReg, TRRUST, DoRothEA confidence D; PMID 16931790]
- hsa-miR-124-3p targets the mRNA of [this gene product] [miRTarBase; PMID 19404929, 24122720]
- hsa-miR-1-3p targets the mRNA of [this gene product] [miRTarBase; PMID 27541266]
- hsa-miR-146;hsa-miR-146a targets the mRNA of [this gene product] [miRTarBase; PMID 36409752]
- hsa-miR-493-3p targets the mRNA of [this gene product] [miRTarBase; PMID 33332775]
- hsa-miR-495-3p targets the mRNA of [this gene product] [miRTarBase, ncRDeathDB; PMID 25466836]
- hsa-miR-495-5p targets the mRNA of [this gene product] [ncRDeathDB; PMID 25466836]
- hsa-miR-518a-5p targets the mRNA of [this gene product] [miRTarBase; PMID 28341837]
- hsa-miR-550a-3-5p targets the mRNA of [this gene product] [miRTarBase; PMID 32493454]
- Cleavage at Ala27 by MMP1 [HPRD; PMID 12149192, 9558113]; MMP8 [HPRD; PMID 12149192, 9558113]; MMP3 [HPRD; PMID 12149192, 9558113]
- Binding partners, no direction known: [this gene product] [HINT, HPRD, InnateDB; PMID 16803905, 37452046, 7651403, 8639605, 8989326]; CCL8 [HINT, InnateDB; PMID 16803905, 28381538]; VCAN [HPRD, InnateDB; PMID 11083865]

Intercellular roles and location: extracellular, intracellular, ligand, secreted

Target: CCL2
Identifier: P13500
Protein name: C-C motif chemokine 2